Possible Homo sapiens genes, matched automatically to the figure's text: TP53, TRIM8, MYCN

Caption: The TRIM8-p53 pathway. Following genotoxic stress, p53 promotes TRIM8 transcription and, through a positive feedback mechanism, TRIM8 stabilizes and activates p53, inducing the expression of genes involved in cell cycle arrest and DNA repair. Furthermore, p53 promotes the transcription of miR-34a, which in turn inhibits the activity of MYCN and the expression of miR-17-3p and miR-106b-3p. Therefore, TRIM8 is no longer silenced by these miRNAs. The final effect is the p53-mediated cell cycle arrest and the restoration of cells’ chemosensitivity to therapeutic treatments. However, in certain circumstances, the combined activation of TRIM8 and p53 can result in negative outcomes as in response to hypoxic stress due to ischemia following stroke or myocardial infarction.
Paper: Emerging Roles of TRIM8 in Health and Disease. Flaviana Marzano, et al. Cells. 2021 Mar;10(3):561. PMC7998878, F2
Pathway figure: TRIM8-p53 pathway
